L-tyrosine,tetrahydropteridine:oxygen oxidoreductase (3-hydroxylating)
KEGG reaction R12541

Equation
L-Tyrosine + Tetrahydropteridine + Oxygen <=> 3,4-Dihydroxy-L-phenylalanine + 4a-Hydroxy-5,6,7,8-tetrahydropteridine

Compounds
  Oxygen (C00007, O2)
  L-Tyrosine (C00082, C9H11NO3)
  3,4-Dihydroxy-L-phenylalanine (C00355, C9H11NO4)
  Tetrahydropteridine (C05650, C6H8N4)
  4a-Hydroxy-5,6,7,8-tetrahydropteridine (C22239, C6H10N4O)

Substrate-product pairs
  L-Tyrosine / 3,4-Dihydroxy-L-phenylalanine (RC00046)

Enzymes
  tyrosine 3-monooxygenase (EC 1.14.16.2)
